Ortholog: uncharacterized protein
KEGG ortholog K09009

Functional classification:
KEGG Orthology (KO) > Not Included in Pathway or Brite > Poorly characterized > Function unknown

Genes in model organisms:
Mycobacterium tuberculosis H37Rv: Rv1025

Cross-references:
COG: COG1507
